Candidate Homo sapiens genes, from OCR of the figure and alias matching: SMAD4, DNMT3B, FOXH1, SMAD2, SOX2, FGF5, EOMES, WNT3

Caption: In the canonical TGFβ signaling pathway, TGFβ ligands bind to TGFβ receptors. Type II receptors phosphorylate and activate Type I receptors, which then phosphorylate Smad2/3. Phosphorylated Smad2/3 form a trimer either with or without Smad4, and transfer into nucleus. First, Smad2/3 play a dominant role in orchestrating the transition from the naïve mESC to the primed epiblast stage by inducing Dnmt3b. On one hand, Dnmt3b establishes DNA methylation patterns and ensures the timely downregulation of pluripotent factors like Sox2 by methylating its DNA at DMRs. On the other hand, Dnmt3b interacts with Smad2/3 to facilitate their binding to the hypomethylated centers of promoters and enhancers of epiblast genes, likely relying on H3K36me2/3. Second, Smad2/3-Smad4 complex plays a key role during the mesendoderm differentiation from the primed EpiLCs, in which Dnmt3b is downregulated and becomes less actively involved. The Smad2/3-Smad4 complex binds to the promoters and enhancers of mesendoderm genes, with the prebound pioneer factor Foxh162
Paper: A stepwise mode of TGFβ-SMAD signaling and DNA methylation regulates naïve-to-primed pluripotency and differentiation. Bingnan Zhao, et al. Nat Commun. 2024;15(NA). PMC11584862, F6
Pathway figure: Two-step model describes the transition from naïve to primed epiblast and subsequent differentiation
